A compound

## Properties
* Formula: C42H82O4
* Exact mass: 650.6213
* Mol weight: 651.0981

## Classification
* Lipids > FA  Fatty acyls > FA07 Fatty esters > FA0702 Wax diesters

The compound described above: 2S,3R-Didecanoyl-docosane-2,3-diol
KEGG compound C13822

## Cross-references
* PubChem: 854067
* ChEBI: 34312
* LIPIDMAPS: LMFA07020001
* 3DMET: B04592
* NIKKAJI: J2.786.525I
